MNXR149622: Phytoceramide amidohydrolase

Reaction: (4R)-hydroxysphinganine + Carboxylic acid = Ceramide II + H2O
Not balanced or not checked.
Compounds:
- (4R)-hydroxysphinganine (MNXM1104918; chebi:64124), C18H40NO3, charge 1, SMILES CCCCCCCCCCCCCC[C@@H](O)[C@@H](O)[C@@H]([NH3+])CO
- Carboxylic acid (MNXM739620; seedM:cpd00049), CHO2*, charge 0, SMILES [*]C(=O)O[H]
- Ceramide II (MNXM729911; seedM:cpd08927), C19H38NO4*, charge 0, SMILES [*]C(=O)N[C@@H](CO)[C@H](O)[C@H](O)CCCCCCCCCCCCCC
- H2O (WATER; mnx:WATER), H2O, charge 0, SMILES [H]O[H]
EC numbers: 3.5.1.23 (ceramidase)

The same reaction in each source database:
- ModelSEED rxn04383 (Phytoceramide amidohydrolase; R06528): H2O + Ceramide II = Carboxylic acid + Phytosphingosine
